Increased, ApoB100
Key event 880, AOP-Wiki

Level of organisation: Tissue
Organ: blood
Component: process gene expression (GO:0010467), object apolipoprotein B-100 (PR:000004145), action increased

Part of:
- NFE2L2/FXR activation leading to hepatic steatosis (AOP 61, as key event)